Curated lipid reactions of one Homo sapiens enzyme (SwissLipids):

- isopentenyl diphosphate + (2E,6E)-farnesyl diphosphate => diphosphate + all-trans-geranylgeranyl diphosphate [RHEA:17654]

Name of this entry: GGPS1 (Geranylgeranyl pyrophosphate synthase, O95749, 1), Homo sapiens.